# Rupintrivir (USAN/INN)
KEGG drug D05776

Properties
* Formula: C31H39FN4O7
* Exact mass: 598.2803
* Mol weight: 598.66

Efficacy
* Antiviral, Protease inhibitor

Targets
* Human rhinovirus 3C protease

Classification
* Antimicrobials > Antivirals > Polyprotein cleavage inhibitor > HRV 3C protease inhibitor

Comment
* Treatment of the common cold (human rhinovirus 3C protease inhibitor)

Cross-references
* CAS: 223537-30-2
* PubChem: 47207437
* LigandBox: D05776
